Relations between molecules in a Homo sapiens pathway from PathBank.
These relations were computed from reaction records, so a cited paper may support only one of the underlying steps.

- GAPDH catalyses a step that precedes the step catalysed by GPD1.
- Each of Glyceric acid 1,3-biphosphate, NAD(+), glyceraldehyde 3-phosphate, phosphoric acid is consumed under control of GAPDH.
- Each of sn-glycerol 3-phosphate, 1,4-benzoquinone is consumed under control of GPD2.
- dihydroxyacetone phosphate is consumed under control of GPD1.
- NADH is consumed under control of GAPDH, GPD1.
- Glyceric acid 1,3-biphosphate is used to produce NAD(+), glyceraldehyde 3-phosphate, phosphoric acid.
- Each of NAD(+), glyceraldehyde 3-phosphate, phosphoric acid is used to produce Glyceric acid 1,3-biphosphate, NADH.
- Each of sn-glycerol 3-phosphate, 1,4-benzoquinone is used to produce dihydroxyacetone phosphate, hydroquinone.
- dihydroxyacetone phosphate is used to produce NAD(+), sn-glycerol 3-phosphate.
- NADH is used to produce NAD(+), glyceraldehyde 3-phosphate, phosphoric acid, sn-glycerol 3-phosphate.
- GAPDH controls production of Glyceric acid 1,3-biphosphate, NAD(+), NADH, glyceraldehyde 3-phosphate, phosphoric acid.
- GPD1 controls production of NAD(+), sn-glycerol 3-phosphate.
- GPD2 controls production of dihydroxyacetone phosphate, hydroquinone.
- Each of Glyceric acid 1,3-biphosphate, dihydroxyacetone phosphate reacts with NADH.
- NAD(+) reacts with glyceraldehyde 3-phosphate, phosphoric acid.
- sn-glycerol 3-phosphate reacts with 1,4-benzoquinone.
- glyceraldehyde 3-phosphate reacts with phosphoric acid.

Genes (3): GAPDH, GPD1, GPD2
Small molecules (9): 1,4-benzoquinone; Glyceric acid 1,3-biphosphate; NAD(+); NADH; dihydroxyacetone phosphate; glyceraldehyde 3-phosphate; hydroquinone; phosphoric acid; sn-glycerol 3-phosphate

Pathway: Glycerol Phosphate Shuttle